7-cyano-7-deazaguanine biosynthesis in Cupriavidus necator (strain ATCC 17699 / DSM 428 / KCTC 22496 / NCIMB 10442 / H16 / Stanier 337) (Ralstonia eutropha)

Class: Purine metabolism

Member: 7-cyano-7-deazaguanine synthase, gene queC (H16_A2826), UniProt Q0K7W8, EC 6.3.4.20
  7-carboxy-7-carbaguanine + NH4(+) + 2 ATP => 7-cyano-7-carbaguanine + 2 AMP + 2 diphosphate + 2 H(+) [RHEA:27982]
  7-carboxy-7-carbaguanine + ATP + H(+) => 7-carboxyadenylyl-7-carbaguanine + diphosphate [RHEA:85175]
  7-carboxyadenylyl-7-carbaguanine + NH4(+) => 7-amido-7-carbaguanine + AMP + 2 H(+) [RHEA:85179]
  7-amido-7-carbaguanine + ATP => 7-iminomethyladenylyl-7-carbaguanine + diphosphate [RHEA:85183]
  7-iminomethyladenylyl-7-carbaguanine => 7-cyano-7-carbaguanine + AMP + H(+) [RHEA:85187]
  Cofactors: Zn(2+)
  Evidence for the pathway: by sequence model
